Organism: Homo sapiens
Source: UniProt tissue, tissue

Members (8):
1. ABCB5, BAMBI, BPIFC, CCL28, EPN3, PELI1, PTCH1, SLC12A8

Category: Normal skin